Drug: Tecalcet hydrochloride (USAN)
KEGG drug D06020
Also called: Norcalcin (TN)

## Properties
Formula: C18H22ClNO. HCl
Exact mass: 339.1157
Mol weight: 340.28

## Efficacy
Antihypercalcemia, Antihyperparathyroidism, Calcium sensing receptor allosteric modulator

## Targets
CASR

## Classification
Target-based classification of drugs > G Protein-coupled receptors > Metabotropic glutamate receptor family > Calcium-sensing > CASR

## Comment
Treatment of hyperparathyroidism and related disorders, such as hypercalcemia (reduction of PTH secretion through modulation of calcium ion receptors on parathyroid cells)

## Cross-references
CAS: 177172-49-5
PubChem: 47207678
LigandBox: D06020
